LINC01230 (Homo sapiens): relations recorded in Comparative Toxicogenomics Database

LINC01230 is affected by S-(1,2-dichlorovinyl)-L-cysteine [PMID 35811015]; lipopolysaccharide [PMID 35811015].